Reaction: H+ + NADPH + O2 + Arachidonate <-> H2O + NADP+ + 19(S)-HETE (SABIO-RK)
Pathways: Arachidonic acid metabolism; Metabolic pathways
KEGG Reaction: R07046